DUSP12 (Homo sapiens): relations recorded in Comparative Toxicogenomics Database
Pathway Commons computed the links between genes from records about chemicals. Many just mean that two genes share a chemical or a treatment in the cited papers.

DUSP12 has its expression controlled by BMP6.
DUSP12 is affected by (+)-catechin [PMID 24763279]; CGP 52608 [PMID 28238834]; N(alpha)-methyl-L-tryptophan [PMID 31054353]; aflatoxin B1 [PMID 27153756]; all-trans-retinoic acid [PMID 33167477]; benzo[a]pyrene [PMID 20064835, 27901495]; bisphenol A [PMID 30903817]; cadmium atom [PMID 35301059]; cobalt dichloride [PMID 19376846, 24386269]; cyclosporin A [PMID 20106945]; cylindrospermopsin [PMID 24921660]; dipotassium bis[mu-tartrato(4-)]diantimonate(2-) trihydrate [PMID 28713220]; ivermectin [PMID 32959892]; methyl methanesulfonate [PMID 23649840, 26011545]; paracetamol [PMID 29067470]; perfluorononanoic acid [PMID 32588087]; ribonucleotide; sodium arsenite [PMID 28713220, 30528433]; sunitinib [PMID 31533062]; valproic acid [PMID 17292431, 25979313, 29154799].
DUSP12 is in a complex with RORA.